Data on one enzyme class from the literature (BRENDA) (part 2 of 4)
Reaction: acyl-CoA + acetyl-CoA = CoA + 3-oxoacyl-CoA

Cofactors:
- acetyl-CoA; Rattus norvegicus, Leptosphaeria maculans [Yamashita 2006, Elliott 2006]

Metals and ions:
- Ca2+ (activates); Thermus thermophilus [Pantazaki 2005]
- K+ (activation); Triticum aestivum [Chen 2020]
- Mg2+ (activates); Thermus thermophilus [Pantazaki 2005]
- Na+ (activation); Triticum aestivum [Chen 2020]

Activators (+):
- di-(2-ethylhexyl)phthalate induces the enzyme; Rattus norvegicus [Yamashita 2006]
- ATP (activates); Thermus thermophilus [Pantazaki 2005]
- NADH (activates); Thermus thermophilus [Pantazaki 2005]

Inhibitors (-):
- in presence of 20 mM cysteamine, full activity is maintained for more than 12 h; Arabidopsis thaliana [Pye 2010]
- (1R',4S',6R')-(+)-2-[(1-methyl-1H-imidazol-4-yl)sulfonyl]-N-[4-(propan-2-yloxy)phenyl]-2-azabicyclo[2.2.2]octane-6-carboxamide (selective over other human ELOVL sub-types, good microsomal stability); Homo sapiens [Sasaki 2009]
- (1R',4S',6R')-(+/-)-2-(butylsulfonyl)-N-[4-(propan-2-yloxy)phenyl]-2-azabicyclo[2.2.2]octane-6-carboxamide (racemic mixture of endo-isomers, the exo isomers are inactive); Homo sapiens [Sasaki 2009]
- (1R',4S',6R')-(+/-)-2-(phenylsulfonyl)-N-[4-(propan-2-yloxy)phenyl]-2-azabicyclo[2.2.2]octane-6-carboxamide (racemic mixture of endo-isomers, the exo isomers are inactive); Homo sapiens [Sasaki 2009]
- (1R',4S',6R')-(+/-)-N-[4-(propan-2-yloxy)phenyl]-2-(thiophen-3-ylsulfonyl)-2-azabicyclo[2.2.2]octane-6-carboxamide (racemic mixture of endo-isomers, the exo isomers are inactive); Homo sapiens [Sasaki 2009]
- 3-(phenylsulfonyl)-N-[4-(propan-2-yl)phenyl]-8-azabicyclo[3.2.1]octane-8-carboxamide; Homo sapiens [Nagase 2009]
- 3-[1-(4-chlorophenyl)-5-methyl-3-oxo-2,3-dihydro-1H-pyrazol-4-yl]-6,6-dimethyl-1-phenyl-3-(trifluoromethyl)-3,5,6,7-tetrahydro-1H-indole-2,4-dione; Homo sapiens [Takahashi 2009]
- 3-oxooctanoyl-CoA; Rattus norvegicus [Seedorf 1994]
- 4-[4-[6,6-dimethyl-2,4-dioxo-1-phenyl-3-(trifluoromethyl)-2,3,4,5,6,7-hexahydro-1H-indol-3-yl]-5-methyl-3-oxo-2,3-dihydro-1H-pyrazol-1-yl]benzonitrile; Homo sapiens [Takahashi 2009]
- 4-Bromo-2-octenoic acid; Rattus norvegicus [Li 1988]
- 4-fluoro-N-[[2-oxo-6-(1H-pyrazol-1-yl)-4-(trifluoromethyl)-1,4-dihydro-2H-3,1-benzoxazin-4-yl]methyl]benzamide; Homo sapiens [Mizutani 2009]
- 4-fluoro-N-[[2-oxo-6-(1H-pyrazol-4-yl)-4-(trifluoromethyl)-1,4-dihydro-2H-3,1-benzoxazin-4-yl]methyl]benzamide; Homo sapiens [Mizutani 2009]
- 4-fluoro-N-[[2-oxo-6-(1H-pyrazol-5-yl)-4-(trifluoromethyl)-1,4-dihydro-2H-3,1-benzoxazin-4-yl]methyl]benzamide (the S-isomer shows potent and selective inhibitory activity toward human ELOVL6); Homo sapiens [Mizutani 2009]
- 6,6-dimethyl-3-(5-methyl-3-oxo-1-phenyl-2,3-dihydro-1H-pyrazol-4-yl)-1-phenyl-3-(trifluoromethyl)-3,5,6,7-tetrahydro-1H-indole-2,4-dione; Homo sapiens [Takahashi 2009]
- 6,6-dimethyl-3-[5-methyl-1-(4-methylphenyl)-3-oxo-2,3-dihydro-1H-pyrazol-4-yl]-1-phenyl-3-(trifluoromethyl)-3,5,6,7-tetrahydro-1H-indole-2,4-dione; Homo sapiens [Takahashi 2009]
- 6,6-dimethyl-3-[5-methyl-3-oxo-1-[4-(propan-2-yl)phenyl]-2,3-dihydro-1H-pyrazol-4-yl]-1-phenyl-3-(trifluoromethyl)-3,5,6,7-tetrahydro-1H-indole-2,4-dione; Homo sapiens [Takahashi 2009]
- 6,6-dimethyl-3-[5-methyl-3-oxo-1-[4-(trifluoromethoxy)phenyl]-2,3-dihydro-1H-pyrazol-4-yl]-1-phenyl-3-(trifluoromethyl)-3,5,6,7-tetrahydro-1H-indole-2,4-dione; Homo sapiens [Takahashi 2009]
- 6,6-dimethyl-3-[5-methyl-3-oxo-1-[4-(trifluoromethoxy)phenyl]-2,3-dihydro-1H-pyrazol-4-yl]-1-phenyl-3-(trifluoromethyl)-3,5,6,7-tetrahydro-1H-indole-2,4-dione (inhibitor shows sustained plasma exposure and good liver penetrability. After oral administration, it potently inhibits ELOVL6 activity in liver); Mus musculus [Takahashi 2009]
- acetoacetyl-CoA (competitive inhibition of the acetyl-CoA hydrolase activity); Rattus norvegicus [Yamashita 2006]
- acetoacetyl-CoA (substrate inhibition at high concentrations); Thermus thermophilus [Pantazaki 2005]
- acetyl-CoA; Sus scrofa [Olowe 1980]
- acetyl-CoA (competitive inhibition of the 3-ketoacyl-CoA thiolase activity); Rattus norvegicus [Yamashita 2006]
- anti-thiolase-antibody; Saccharomyces cerevisiae [Erdmann 1994]
- CoA; Rattus norvegicus [Seedorf 1994]
- CoA (at concentrations above 0.025 mM); Rattus norvegicus [Antonenkov 1999]
- CoA (inhibition of condensation); Cupriavidus necator [Haywood 1988]
- cycloate (treatment increases the content of alkylresorcinols biosynthesised in rye in both green and etiolated plants. The presence of cycloate also affects patterns of alkylresorcinol homologues in plants grown at 15°C and 22°C, very-long-side-chain compounds are less abundant, whereas both short-chain saturated and unsaturated homologues are generally accumulated. No cycloate-related effects caused by homologue pattern modifications are observed at elevated temperature); Secale cereale [Magnucka 2009]
- cystamine (10 mM, inactivation with half-life of 0.6 h); Arabidopsis thaliana [Pye 2010]
- decanoyl-CoA; Sus scrofa [Olowe 1980]
- iodoacetamide; Sus scrofa [Schulz 1981]
- long-chain 3-oxoacyl-CoA compounds; Sus scrofa [Schulz 1981]
- Mg2+; Triticum aestivum [Chen 2020]
- Mg2+ (25 mM, 20% inhibition); Rattus norvegicus [Krahling 1981]
- N-(4-methylphenyl)-3-(phenylsulfonyl)-8-azabicyclo[3.2.1]octane-8-carboxamide (lead compound); Homo sapiens [Nagase 2009]
- N-[4-(1,1-difluoroethyl)phenyl]-3-(phenylsulfonyl)-8-azabicyclo[3.2.1]octane-8-carboxamide; Homo sapiens [Nagase 2009]
- N-[4-(1,1-difluoroethyl)phenyl]-3-(pyridin-2-ylsulfonyl)-8-azabicyclo[3.2.1]octane-8-carboxamide (excellent selectivity over the other human ELOVL subtypes, with IC50 above 5 microM for ELOVL1, -2, -3, and -5, selective against the hERG K+ channel); Homo sapiens [Nagase 2009]
- N-[[6-chloro-2-oxo-4-(trifluoromethyl)-1,4-dihydro-2H-3,1-benzoxazin-4-yl]methyl]-4-fluorobenzamide; Homo sapiens [Mizutani 2009]
- N-ethylmaleimide; Escherichia coli, Cupriavidus necator [Pawar 1981, Haywood 1988]
- N-Methylmaleimide; Sus scrofa [Schulz 1981]
- NAD+; Cupriavidus necator [Haywood 1988]
- NADP+; Cupriavidus necator [Haywood 1988]
- NEM (inhibition at 1 mM in absence or presence of 0.5 mM acetyl-CoA); Thermus thermophilus [Pantazaki 2005]
- palmitoyl-CoA (up to 0.03 mM); Helianthus annuus [Oeljeklaus 2002]
- ranolazine; Homo sapiens [Fragasso 2007]
- Semicarbazide; Cupriavidus necator [Haywood 1988]
- trimetazidine; Homo sapiens [Fragasso 2007]
- Tris(hydroxymethyl)aminomethane; Escherichia coli [Pramanik 1979]

Ki:
- 0.0022 mM for acetoacetyl-CoA (pH 7.4, competitive versus acetyl-CoA hydrolysis); Rattus norvegicus [Yamashita 2006]
- 0.02 mM for CoA (sterol carrier protein X-547); Rattus norvegicus [Seedorf 1994]
- 0.029 mM for 3-oxooctanoyl-CoA (sterol carrier protein X-547); Rattus norvegicus [Seedorf 1994]
- 0.24 mM for acetyl-CoA (pH 7.4, competitive versus 3-ketoacyl-CoA thiolase activity); Rattus norvegicus [Yamashita 2006]

IC50:
- 0.000004 mM for 4-fluoro-N-[[2-oxo-6-(1H-pyrazol-5-yl)-4-(trifluoromethyl)-1,4-dihydro-2H-3,1-benzoxazin-4-yl]methyl]benzamide (pH 6.5, 37°C); Homo sapiens [Mizutani 2009]
- 0.0000087 mM for 6,6-dimethyl-3-[5-methyl-1-(4-methylphenyl)-3-oxo-2,3-dihydro-1H-pyrazol-4-yl]-1-phenyl-3-(trifluoromethyl)-3,5,6,7-tetrahydro-1H-indole-2,4-dione; Homo sapiens [Takahashi 2009]
- 0.0000089 mM for 6,6-dimethyl-3-[5-methyl-3-oxo-1-[4-(trifluoromethoxy)phenyl]-2,3-dihydro-1H-pyrazol-4-yl]-1-phenyl-3-(trifluoromethyl)-3,5,6,7-tetrahydro-1H-indole-2,4-dione; Homo sapiens [Takahashi 2009]
- 0.00001 mM for 6,6-dimethyl-3-[5-methyl-3-oxo-1-[4-(propan-2-yl)phenyl]-2,3-dihydro-1H-pyrazol-4-yl]-1-phenyl-3-(trifluoromethyl)-3,5,6,7-tetrahydro-1H-indole-2,4-dione; Homo sapiens [Takahashi 2009]
- 0.000012 mM for 3-[1-(4-chlorophenyl)-5-methyl-3-oxo-2,3-dihydro-1H-pyrazol-4-yl]-6,6-dimethyl-1-phenyl-3-(trifluoromethyl)-3,5,6,7-tetrahydro-1H-indole-2,4-dione; Homo sapiens [Takahashi 2009]
- 0.000014 mM for 4-[4-[6,6-dimethyl-2,4-dioxo-1-phenyl-3-(trifluoromethyl)-2,3,4,5,6,7-hexahydro-1H-indol-3-yl]-5-methyl-3-oxo-2,3-dihydro-1H-pyrazol-1-yl]benzonitrile; Homo sapiens [Takahashi 2009]
- 0.000022 mM for 4-fluoro-N-[[2-oxo-6-(1H-pyrazol-4-yl)-4-(trifluoromethyl)-1,4-dihydro-2H-3,1-benzoxazin-4-yl]methyl]benzamide (pH 6.5, 37°C); Homo sapiens [Mizutani 2009]
- 0.000026 mM for 4-fluoro-N-[[2-oxo-6-(1H-pyrazol-1-yl)-4-(trifluoromethyl)-1,4-dihydro-2H-3,1-benzoxazin-4-yl]methyl]benzamide (pH 6.5, 37°C); Homo sapiens [Mizutani 2009]
- 0.000026 mM for N-[[6-chloro-2-oxo-4-(trifluoromethyl)-1,4-dihydro-2H-3,1-benzoxazin-4-yl]methyl]-4-fluorobenzamide (pH 6.5, 37°C); Homo sapiens [Mizutani 2009]
- 0.000032 mM for 3-(phenylsulfonyl)-N-[4-(propan-2-yl)phenyl]-8-azabicyclo[3.2.1]octane-8-carboxamide; Homo sapiens [Nagase 2009]
- 0.000067 mM for (1R',4S',6R')-(+/-)-N-[4-(propan-2-yloxy)phenyl]-2-(thiophen-3-ylsulfonyl)-2-azabicyclo[2.2.2]octane-6-carboxamide (pH 6.5, 37°C); Homo sapiens [Sasaki 2009]
- 0.00007 mM for (1R',4S',6R')-(+/-)-2-(phenylsulfonyl)-N-[4-(propan-2-yloxy)phenyl]-2-azabicyclo[2.2.2]octane-6-carboxamide (pH 6.5, 37°C); Homo sapiens [Sasaki 2009]
- 0.000078 mM for N-[4-(1,1-difluoroethyl)phenyl]-3-(phenylsulfonyl)-8-azabicyclo[3.2.1]octane-8-carboxamide; Homo sapiens [Nagase 2009]
- 0.000079 mM for N-[4-(1,1-difluoroethyl)phenyl]-3-(pyridin-2-ylsulfonyl)-8-azabicyclo[3.2.1]octane-8-carboxamide; Homo sapiens [Nagase 2009]
- 0.00012 mM for (1R',4S',6R')-(+/-)-2-(butylsulfonyl)-N-[4-(propan-2-yloxy)phenyl]-2-azabicyclo[2.2.2]octane-6-carboxamide (pH 6.5, 37°C); Homo sapiens [Sasaki 2009]
- 0.00022 mM for (1R',4S',6R')-(+)-2-[(1-methyl-1H-imidazol-4-yl)sulfonyl]-N-[4-(propan-2-yloxy)phenyl]-2-azabicyclo[2.2.2]octane-6-carboxamide (pH 6.5, 37°C); Homo sapiens [Sasaki 2009]
- 0.00029 mM for 6,6-dimethyl-3-(5-methyl-3-oxo-1-phenyl-2,3-dihydro-1H-pyrazol-4-yl)-1-phenyl-3-(trifluoromethyl)-3,5,6,7-tetrahydro-1H-indole-2,4-dione; Homo sapiens [Takahashi 2009]
- 0.00175 mM for N-(4-methylphenyl)-3-(phenylsulfonyl)-8-azabicyclo[3.2.1]octane-8-carboxamide; Homo sapiens [Nagase 2009]

KM:
- Km values between 0.003 and 0.007 mM with substrates having a carbon chain length from 6 to 16 carbon atoms, Km values for CoA at high and low acetoacetyl-CoA concentration; Helianthus annuus [Oeljeklaus 2002]
- kinetics; Rattus norvegicus, Thermus thermophilus [Yamashita 2006, Pantazaki 2005]
- overview: Km of peroxisomal and mitochondrial enzyme with various substrates; Rattus norvegicus [Miyazawa 1980, Miyazawa 1981]
- 0.0018 mM for 3-oxodecanoyl-CoA; Sus scrofa [Staack 1978]
- 0.0021 mM for 3-oxodecanoyl-CoA; Sus scrofa [Schulz 1981]
- 0.0024 mM for 3-oxooctanoyl-CoA; Sus scrofa [Schulz 1981, Staack 1978]
- 0.0083 mM for 3-oxohexanoyl-CoA; Sus scrofa [Schulz 1981, Staack 1978]
- 0.0087 mM for CoA-SH (with acetoacetyl-CoA); Sus scrofa [Schulz 1981]
- 0.0088 mM for 3-oxooctanoyl-CoA; Candida tropicalis [Kurihara 1989]
- 0.0092 mM for acetoacetyl-CoA (pH 7.0, 25°C, recombinant wild-type enzyme, degradative reaction); Homo sapiens [Kiema 2014]
- 0.0093 mM for 3-oxododecanoyl-CoA; Candida tropicalis [Kurihara 1989]
- 0.01 mM for acetoacetyl-CoA; Rattus norvegicus [Middleton 1975]
- 0.01 mM for acetoacetyl-CoA (3-oxodecanoyl-CoA); Candida tropicalis [Kurihara 1989]
- 0.011 mM for acetyl-CoA (pH 8.0, 65°C); Thermus thermophilus [Pantazaki 2005]
- 0.0114 mM for acetoacetyl-CoA (pH 7.4); Rattus norvegicus [Yamashita 2006]
- 0.016 mM for acetoacetyl-CoA; Sus scrofa [Staack 1978]
- 0.017 mM for acetoacetyl-CoA; Sus scrofa [Schulz 1981]
- 0.018 mM for CoA; Rattus norvegicus [Middleton 1975]
- 0.021 mM for acetoacetyl-CoA (pH 8.2, wild-type enzyme); Rattus norvegicus [Zeng 2004]
- 0.025 mM for acetoacetyl-CoA (pH 8.0, 65°C); Thermus thermophilus [Pantazaki 2005]
- 0.025 mM for CoA (pH 8.0, 65°C); Thermus thermophilus [Pantazaki 2005]
- 0.027 mM for acetoacetyl-CoA; Helianthus annuus [Oeljeklaus 2002]
- 0.028 mM for 3-oxohexanoyl-CoA; Candida tropicalis [Kurihara 1989]
- 0.031 mM for acetoacetyl-CoA; Escherichia coli [Binstock 1981]
- 0.058 mM for acetoacetyl-CoA (pH 8.2, mutant enzyme H352E); Rattus norvegicus [Zeng 2004]
- 0.059 mM for 3-oxopentanoyl-CoA; Candida tropicalis [Kurihara 1989]
- 0.065 mM for acetoacetyl-CoA (pH 8.2, mutant enzyme H352Y); Rattus norvegicus [Zeng 2004]
- 0.07 mM for acetoacetyl-CoA (pH 8.2, mutant enzyme H352A); Rattus norvegicus [Zeng 2004]
- 0.079 mM for acetoacetyl-CoA (pH 8.2, mutant enzyme H352K); Rattus norvegicus [Zeng 2004]
- 0.093 mM for acetoacetyl-CoA; Candida tropicalis [Kurihara 1989]
- 0.093 mM for CoA; Cupriavidus necator [Haywood 1988]
- 0.25 mM for acetyl-CoA (pH 7.0, 25°C, recombinant wild-type enzyme, synthesis reaction); Homo sapiens [Kiema 2014]
- 0.394 mM for acetoacetyl-CoA; Cupriavidus necator [Haywood 1988]
- 0.71 mM for acetyl-CoA (pH 7.4); Rattus norvegicus [Yamashita 2006]

kcat:
- 1.4 s-1 for acetyl-CoA (pH 7.0, 25°C, recombinant wild-type enzyme, synthesis reaction); Homo sapiens [Kiema 2014]
- 14.8 s-1 for acetoacetyl-CoA (pH 7.0, 25°C, recombinant wild-type enzyme, degradative reaction); Homo sapiens [Kiema 2014]

Specific activity:
- assay method; Sus scrofa, Bos taurus [Schulz 1981, Wrensford 1991]
- 0.543 µmol/min/mg (purified enzyme, acetyl-CoA hydrolase activity); Rattus norvegicus [Yamashita 2006]
- 1.9 µmol/min/mg; Escherichia coli [Pramanik 1979]
- 1082 µmol/min/mg (purified enzyme); Thermus thermophilus [Pantazaki 2005]
- 119 µmol/min/mg (thiolase A, substrate: 3-oxooctanoyl-CoA); Rattus norvegicus [Antonenkov 1999]
- 123 µmol/min/mg (thiolase B, substrate: 3-oxooctanoyl-CoA); Rattus norvegicus [Antonenkov 1999]
- 130 µmol/min/mg; Pseudomonas fragi [Imamura 1990]
- 14.16 µmol/min/mg; Helianthus annuus [Schiedel 2004]
- 1988 µmol/min/mg (substrate: 3-oxohexadecanoyl-CoA); Helianthus annuus [Oeljeklaus 2002]
- 25 µmol/min/mg; Rattus norvegicus [Zeng 2004]
- 26.3 µmol/min/mg; Rattus norvegicus [Uchida 1992]
- 352 µmol/min/mg (substrate: acetoacetyl-CoA); Helianthus annuus [Oeljeklaus 2002]
- 42 µmol/min/mg; Candida tropicalis [Kurihara 1989]
- 597 µmol/min/mg; Sus scrofa [Schulz 1981, Staack 1978]
- 75 µmol/min/mg; Rattus norvegicus [Miyazawa 1980]

Function:
- the nucleophilic cysteine attacks the beta-carbon of the 3-ketoacyl-CoA and becomes covalently modified. Another cysteine, Cys382, acts first as an acid providing a proton for the leaving acetyl-CoA and next as a base abstracting a proton from the incoming CoA. The activated CoA molecule then attacks the carbonyl C atom of the acylated cysteine and the fatty acyl-CoA is released. The cysteine acting as the nucleophile is activated by a conserved histidine residue (His352); Homo sapiens [Kiema 2014]
- evolution (the rate-limiting steps are different in the degradative and biosynthetic thiolases. Thiolases share a structurally conserved thiolase core domain composed of topologically similar N-terminal and C-terminal subdomains and a more variable loop domain with structural features involved in the tetramerization and substrate specificity); Homo sapiens [Kiema 2014]
- malfunction (mutant triticale grain weight 1 (tgw1) shows marked reductions in both grain weight and jasmonic acid content caused by a premature stop mutation in ketoacyl thiolase 2B); Triticum aestivum [Chen 2020]
- metabolism (the enzyme PaaJ is involved in the aerobic phenylacetate catabolic pathway. PaaJ, a beta-ketothiolase, transforms the resulting beta-keto C8 intermediate with CoA to the C6 intermediate dehydroadipyl-CoA and acetyl-CoA, besides catalyzing the last step of the pathway, in which 3-oxoadipyl-CoA similarly is cleaved to acetyl-CoA and succinyl-CoA); Pseudomonas sp. [Teufel 2010]
- metabolism (the enzyme is involved in acyclic terpenes utilisation and leucine/isovalerate utilisation pathways which are connected by the beta-oxidation phase, overview); Pseudomonas citronellolis [Forster-Fromme 2010]
- physiological function (Elovl-5 knockdown decreases elongation of 16:1,n-7. Elovl-5 over-expression increases synthesis of 18:1,n-7, however, this is dependent on stearoyl-CoA desaturase driven 16:1,n-7 availability); Rattus norvegicus [Green 2010]
- physiological function (FadA is the bta-subunit of heterotetrameric TFE catalyzing the last three steps of the beta-oxidation. When expressed separately, TFE-alpha is a catalytically active monomer whereas TFE-beta is inactive. When mixed together, active TFE tetramer is reconstituted); Escherichia coli [Sah-Teli 2020]
- physiological function (histone H2A.Z-bound chromatin is associated with the oxoglutarate dehydrogenase (OGDH) and acetyl-CoA acyltransferase 2 (ACAA2)); Mus musculus [Choi 2019]
- physiological function (histone H2A.Z-bound chromatin is associated with the oxoglutarate dehydrogenase (OGDH) and acetyl-CoA acyltransferase 2 (ACAA2). Knockout of H2A.Z in HAP1 cells reduces chromatin association of OGDH and ACAA2 and posttranslational histone modifications); Homo sapiens [Choi 2019]
- physiological function (in mice deficient for isoform Thb, the degree of induction of peroxisomal beta-oxidation of palmitate mediated by Wy14,643, a synthetic compound activating nuclear hormone receptor PPARalpha, is significantly reduced in mice deficient for Thb, while mitochondrial beta-oxidation is unaltered. The thiolase step alone is responsible for the reduced peroxisomal beta-oxidation of fatty acids. Peroxisome proliferation in the liver after Wy-treatment is normal in Thb -/- mice); Mus musculus [Fidaleo 2011]
- physiological function (isoform KAT2 positively regulates abscisic acid signaling in all the major abscisic acid responses, including abscisic acid-induced inhibition of seed germination and post-germination growth arrest, and abscisic acid-induced stomatal closure and stomatal opening inhibition in Arabidopsis thaliana. KAT2 is shown to be important for reactive oxygen species production in response to abscisic acid. Additionally, KAT2 may function downstream of transcription repressor WRKY40, which may link KAT2 with abscisic acid receptor ABAR/CHLH-mediated signaling); Arabidopsis thaliana [Jiang 2011]
- physiological function (knockdown of Elovl-6 decreases elongation of 16:0 and 16:1,n-7, resulting in accumulation of 16:1,n-7. Elovl-6 over-expression preferentially drives synthesis of 16:0 elongation products 18:0 and 18:1,n-9 but not 18:1,n-7); Rattus norvegicus [Green 2010]
- physiological function (loss-of-function mutations of the ketoacyl thiolase gene kat-1 result in an increased accumulation of the lipofuscin-like fluorescent aging pigment, shortened lifespan, early behavioral decline, and other abnormalities characteristic of premature aging. Isoform kat-1 is required for the extension of lifespan and enhanced thermotolerance mediated by extra copies of the deacetylase gene sir-2.1. kat-1 acts independently of other known pathways that affect longevity); Caenorhabditis elegans [Berdichevsky 2010]
- physiological function (overexpression increases grain weight in wild-type and boosts yield. The enzyme complements the grain defect in mutant tgw1 and rescues the lethal phenotype of the Arabidopsis kat2 mutant in a sucrose-free medium); Triticum aestivum [Chen 2020]
- physiological function (thiolases are enzymes which are involved in lipid metabolism, catalysing the biological Claisen condensation and thiolytic cleavage reactions using a cysteine thiol in the active site. The enzyme catalyzes the last step of the mitochondrial beta-oxidation pathway and is also involved in the synthesis of acetoacetyl-CoA for the generation of ketone bodies, cf. EC 2.3.1.9); Homo sapiens [Kiema 2014]

Expression:
- liver X Receptor LXRalpha and sterol regulatory binding protein SREBP-1c regulate hepatic Elovl5 expression. The up-regulation of Elovl5 expression by LXR agonist is likely secondary to the induction of SREBP-1c. C18-20 polyunsaturated fatty acids repress expression of SREBP-1c and Elovl5, but when combined with LXR ligand stimulation, which increases SREBP-1c mRNA and nuclear SREBP-1c, Elovl5 mRNA levels are restored to normal; Mus musculus [Qin 2009]
- up-regulated (upregulated under nitrogen starvation); Lobosphaera incisa [Iskandarov 2009]

Localisation:
- cytosol (enzyme is synthesized in the cytosol and subsequently imported into the peroxisome); Saccharomyces cerevisiae, Rattus norvegicus [Mathieu 1994, Latruffe 1999]
- glyoxysome; Brassica napus, Helianthus annuus [Olesen 1997, Oeljeklaus 2002]
- glyoxysome (matrix); Cucumis sativus [Frevert 1980]
- membrane (strain D-1ML, 83% of activity); Escherichia coli [O'Brien 1977]
- mitochondrial membrane; Sus scrofa, Homo sapiens [Sumegi 1984, Middleton 1994, Carpenter 1992]
- mitochondrion; Rattus norvegicus, Sus scrofa, Bos taurus, Ovis aries, Homo sapiens, Mus musculus [Miyazawa 1981, Uchida 1992, Middleton 1975, Schulz 1981, Li 1988, Arakawa 1987, Zeng 2004, Yamashita 2006, Kiema 2014, Choi 2019]
- mitochondrion (binding to inner membrane); Sus scrofa [Sumegi 1984]
- nucleus; Homo sapiens [Choi 2019]
- nucleus (ACAA2 resides in the nucleus in significant concentrations and harbors an nuclear localization signal that mediates nuclear import); Mus musculus [Choi 2019]
- peroxisome; Rattus norvegicus, Saccharomyces cerevisiae, Candida tropicalis, Mus musculus, Cricetulus griseus, Arabidopsis thaliana, Leptosphaeria maculans, Helianthus annuus, Triticum aestivum [Seedorf 1994, Erdmann 1994, Kurihara 1989, Miyazawa 1980, Miyazawa 1981, Arakawa 1987, Krahling 1981, Latruffe 1999, Chevillard 2004, Ito 2005, Sundaramoorthy 2006, Elliott 2006, Pye 2010, Chen 2020]
- peroxisome (thiolase A from normal rat liver peroxisomes and thiolase B from livers of clofibrate-treated rats); Rattus norvegicus [Antonenkov 1999]

Enzyme: EC 2.3.1.16: acetyl-CoA C-acyltransferase.

References:
[Pramanik 1979] Pramanik, A.; Pawar, S.; Antonian, E.; Schulz, H. Five different enzymatic activities are associated with the multienzyme complex of fatty acid oxidation from Escherichia coli (1979), J. Bacteriol., 137, 469-473.
[Pawar 1981] Pawar, S.; Schulz, H. The structure of the multienzyme complex of fatty acid oxidation from Escherichia coli (1981), J. Biol. Chem., 256, 3894-3899.
[Imamura 1990] Imamura, S.; Ueda, S.; Mizugaki, M.; Kawaguchi, A. Purification of the multienzyme complex for fatty acid oxidation from Pseudomonas fragi and reconstitution of the fatty acid oxidation system (1990), J. Biochem., 107, 184-189.
[Binstock 1981] Binstock, J.F.; Schulz, H. Fatty acid oxidation complex from Escherichia coli (1981), Methods Enzymol., 71, 403-411.
[Sumegi 1984] Sumegi, B.; Srere, P.A. Binding of the enzymes of fatty acid beta-oxidation and some related enzymes to pig heart inner mitochondrial membrane (1984), J. Biol. Chem., 259, 8748-8752.
[Middleton 1994] Middleton, B. The mitochondrial long-chain trifunctional enzyme: 2-enoyl-CoA hydratase, 3-hydroxyacyl-CoA dehydrogenase and 3-oxoacyl-CoA thiolase (1994), Biochem. Soc. Trans., 22, 427-431.
[Seedorf 1994] Seedorf, U.; Brysch, P.; Engel, T.; Schrage, K.; Assmann, G. Sterol carrier protein x is peroxisomal 3-oxoacyl coenzyme A thiolase with intrinsic sterol carrier and lipid transfer activity (1994), J. Biol. Chem., 269, 21277-21283.
[Erdmann 1994] Erdmann, R.; Kunau, W.H. Purification and immunolocalization of the peroxisomal 3-oxoacyl-CoA thiolase from Saccharomyces cerevisiae (1994), Yeast, 10, 1173-1182.
[Kurihara 1989] Kurihara, T.; Ueda, M.; Tanaka, A. Peroxisomal acetoacetyl-CoA thiolase and 3-ketoacyl-CoA thiolase from an n-alkane-utilizing yeast, Candida tropicalis: purification and characterization (1989), J. Biochem., 106, 474-478.
[Miyazawa 1980] Miyazawa, S.; Osumi, T.; Hashimoto, T. The presence of a new 3-oxoacyl-CoA thiolase in rat liver peroxisomes (1980), Eur. J. Biochem., 103, 589-596.
[Miyazawa 1981] Miyazawa, S.; Furuta, S.; Osumi, T.; Hashimoto, T.; Ui, N. Properties of peroxisomal 3-ketoacyl-CoA thiolase from rat liver (1981), J. Biochem., 90, 511-519.
[Uchida 1992] Uchida, Y.; Izai, K.; Orii, T.; Hashimoto, T. Novel fatty acid beta-oxidation enzymes in rat liver mitochondria. II. Purification and properties of enoyl-coenzyme A (CoA) hydratase/3-hydroxyacyl-CoA dehydrogenase/3-ketoacyl-CoA thiolase trifunctional protein (1992), J. Biol. Chem., 267, 1034-1041.
[Olesen 1997] Olesen, C.; Thomsen, K.K.; Svendsen, I.; Brandt, A. The glyoxysomal 3-ketoacyl-CoA thiolase precursor from Brassica napus has enzymic activity when synthesized in Escherichia coli (1997), FEBS Lett., 412, 138-140.
[Middleton 1975] Middleton, B. 3-Ketoacyl-CoA thiolase of mammalian tissues (1975), Methods Enzymol., 35 B, 128-136.
[Schulz 1981] Schulz, H.; Staack, H. 3-Ketoacyl-Co-A-thiolase with broad chain length specificity from pig heart muscle (1981), Methods Enzymol., 71, 389-403.
[Olowe 1980] Olowe, Y.; Schulz, H. Regulation of thiolases from pig heart. Control of fatty acid oxidation in heart (1980), Eur. J. Biochem., 109, 425-429.
[Li 1988] Li, J.; Schulz, H. 4-Bromo-2-octenoic acid specifically inactivates 3-ketoacyl-CoA thiolase and thereby fatty acid oxidation in rat liver mitochondria (1988), Biochemistry, 27, 5995-6000.
[Carpenter 1992] Carpenter, K.; Pollitt, R.J.; Middleton, B. A unique, membrane-bound, multifunctional enzyme from human liver mitochondria catalysing three steps of fatty acid beta-oxidation (1992), Biochem. Soc. Trans., 21, 35S.
[Staack 1978] Staack, H.; Binstock, J.F.; Schulz, H. Purification and properties of a pig heart thiolase with broad chain length specificity and comparison of thiolases from pig heart and Escherichia coli (1978), J. Biol. Chem., 253, 1827-1831.
[Wrensford 1991] Wrensford, L.V.; Coppola, C.; Anderson, V.E. An acyl-coenzyme A chain length dependent assay for 3-oxoacyl-coenzyme A thiolases employing acetyldithio-coenzyme A (1991), Anal. Biochem., 192, 49-54.
[Frevert 1980] Frevert, J.; Kindl, H. Purification of glyoxysomal acetyl-CoA acyltransferase (1980), Hoppe-Seyler's Z. Physiol. Chem., 361, 537-542.
[Arakawa 1987] Arakawa, H.; Takiguchi, M.; Amaya, Y.; Nagata, S.; Hayashi, H.; Mori, M. cDNA-derived amino acid sequence of rat mitochondrial 3-oxoacyl-CoA thiolase with no transient presequence: structural relationship with peroxisomal isozyme (1987), EMBO J., 6, 1361-1366.
[Krahling 1981] Krahling, J.B.; Tolbert, N.E. Peroxisomal beta-ketothiolase (1981), Arch. Biochem. Biophys., 209, 100-110.
[O'Brien 1977] O'Brien, W.J.; Frereman, F.E. Evidence for a complex of three beta-oxidation enzymes in Escherichia coli: induction and localization (1977), J. Bacteriol., 132, 532-540.
[Haywood 1988] Haywood, G.H.; Anderson, A.J.; Chu, L.; Dawes, E.A. Characterization of two 3-ketothiolases possessing differing substrate specificities in the polyhydroxyalkanoate synthesizing organism Alcaligenes eutrophus (1988), FEMS Microbiol. Lett., 52, 91-96.
[Oeljeklaus 2002] Oeljeklaus, S.; Fischer, K.; Gerhardt, B. Glyoxysomal acetoacetyl-CoA thiolase and 3-oxoacyl-CoA thiolase from sunflower cotyledons (2002), Planta, 214, 597-607.
[Mathieu 1994] Mathieu, M.; Zeelen, J.P.; Pauptit, R.A.; Erdmann, R.; Kunau, W.H.; Wierenga, R.K. The 2.8 ANG. crystal structure of peroxisomal 3-ketoacyl-CoA thiolase of Saccharomyces cerevisiae: a five-layered alpha,beta,alpha,beta,alpha structure constructed from two core domains of identical topology (1994), Structure, 2, 797-808.
[Antonenkov 1999] Antonenkov, V.D.; Van Veldhoven, P.P.; Waelkens, E.; Mannaerts, G.P. Comparison of the stability and substrate specificity of purified peroxisomal 3-oxoacyl-CoA thiolases A and B from rat liver (1999), Biochim. Biophys. Acta, 1437, 136-141.
[Latruffe 1999] Latruffe, N.; Nicolas-Frances, V.; Dasari, V.K.; Osumi, T. Studies on regulation of the peroxisomal beta-oxidation at the 3-ketothiolase step: Dissection of the rat liver thiolase B gene promoter (1999), Adv. Exp. Med. Biol., 466, 253-259.
[Chevillard 2004] Chevillard, G.; Clemencet, M.C.; Etienne, P.; Martin, P.; Pineau, T.; Latruffe, N.; Nicolas-Frances, V. Molecular cloning, gene structure and expression profile of two mouse peroxisomal 3-ketoacyl-CoA thiolase genes (2004), BMC Biochem., 5, 3.
[Schiedel 2004] Schiedel, A.C.; Oeljeklaus, S.; Minihan, P.; Dyer, J.H. Cloning, expression, and purification of glyoxysomal 3-oxoacyl-CoA thiolase from sunflower cotyledons (2004), Protein Expr. Purif., 33, 25-33.
[Zeng 2004] Zeng, J.; Li, D. Expression and purification of His-tagged rat mitochondrial 3-ketoacyl-CoA thiolase wild-type and His352 mutant proteins (2004), Protein Expr. Purif., 35, 320-326.
[Yamashita 2006] Yamashita, H.; Itsuki, A.; Kimoto, M.; Hiemori, M.; Tsuji, H. Acetate generation in rat liver mitochondria: acetyl-CoA hydrolase activity is demonstrated by 3-ketoacyl-CoA thiolase (2006), Biochim. Biophys. Acta, 1761, 17-23.
[Ito 2005] Ito, R.; Morita, M.; Takahashi, N.; Shimozawa, N.; Usuda, N.; Imanaka, T.; Ito, M. Identification of Pex5pM, and retarded maturation of 3-ketoacyl-CoA thiolase and acyl-CoA Oxidase in CHO cells expressing mutant Pex5p isoforms (2005), J. Biochem., 138, 781-790.
[Sundaramoorthy 2006] Sundaramoorthy, R.; Micossi, E.; Alphey, M.S.; Germain, V.; Bryce, J.H.; Smith, S.M.; Leonard, G.A.; Hunter, W.N. The crystal structure of a plant 3-ketoacyl-CoA thiolase reveals the potential for redox control of peroxisomal fatty acid beta-oxidation (2006), J. Mol. Biol., 359, 347-357.
[Pantazaki 2005] Pantazaki, A.A.; Ioannou, A.K.; Kyriakidis, D.A. A thermostable beta-ketothiolase of polyhydroxyalkanoates (PHAs) in Thermus thermophilus: purification and biochemical properties (2005), Mol. Cell. Biochem., 269, 27-36.
[Elliott 2006] Elliott, C.E.; Howlett, B.J. Overexpression of a 3-ketoacyl-CoA thiolase in Leptosphaeria maculans causes reduced pathogenicity on Brassica napus (2006), Mol. Plant Microbe Interact., 19, 588-596.
[Fragasso 2007] Fragasso, G.; Spoladore, R.; Cuko, A.; Palloshi, A. Modulation of fatty acids oxidation in heart failure by selective pharmacological inhibition of 3-ketoacyl coenzyme-A thiolase (2007), Curr. Clin. Pharmacol., 2, 190-196.
[Qin 2009] Qin, Y.; Dalen, K.T.; Gustafsson, J.A.; Nebb, H.I. Regulation of hepatic fatty acid elongase 5 by LXRalpha-SREBP-1c (2009), Biochim. Biophys. Acta, 1791, 140-147.
[Sasaki 2009] Sasaki, T.; Nagase, T.; Takahashi, T.; Nagumo, A.; Shimamura, K.; Miyamoto, Y.; Kitazawa, H.; Kanesaka, M.; Yoshimoto, R.; Aragane, K.; Tokita, S.; Sato, N. Synthesis and evaluation of a novel 2-azabicyclo[2.2.2]octane class of long chain fatty acid elongase 6 (ELOVL6) inhibitors (2009), Bioorg. Med. Chem., 17, 5639-5647.
[Green 2010] Green, C.D.; Ozguden-Akkoc, C.G.; Wang, Y.; Jump, D.B.; Olson, L.K. Role of fatty acid elongases in determination of de novo synthesized monounsaturated fatty acid species (2010), J. Lipid Res., 51, 1871-1877.
[Takahashi 2009] Takahashi, T.; Nagase, T.; Sasaki, T.; Nagumo, A.; Shimamura, K.; Miyamoto, Y.; Kitazawa, H.; Kanesaka, M.; Yoshimoto, R.; Aragane, K.; Tokita, S.; Sato, N. Synthesis and evaluation of a novel indoledione class of long chain fatty acid elongase 6 (ELOVL6) inhibitors (2009), J. Med. Chem., 52, 3142-3145.
[Nagase 2009] Nagase, T.; Takahashi, T.; Sasaki, T.; Nagumo, A.; Shimamura, K.; Miyamoto, Y.; Kitazawa, H.; Kanesaka, M.; Yoshimoto, R.; Aragane, K.; Tokita, S.; Sato, N. Synthesis and biological evaluation of a novel 3-sulfonyl-8-azabicyclo[3.2.1]octane class of long chain fatty acid elongase 6 (ELOVL6) inhibitors (2009), J. Med. Chem., 52, 4111-4114.
[Mizutani 2009] Mizutani, T.; Ishikawa, S.; Nagase, T.; Takahashi, H.; Fujimura, T.; Sasaki, T.; Nagumo, A.; Shimamura, K.; Miyamoto, Y.; Kitazawa, H.; Kanesaka, M.; Yoshimoto, R.; Aragane, K.; Tokita, S.; Sato, N. Discovery of novel benzoxazinones as potent and orally active long chain fatty acid elongase 6 inhibitors (2009), J. Med. Chem., 52, 7289-7300.
[Iskandarov 2009] Iskandarov, U.; Khozin-Goldberg, I.; Ofir, R.; Cohen, Z. Cloning and characterization of the 6 polyunsaturated fatty acid elongase from the green microalga Parietochloris incisa (2009), Lipids, 44, 545-554.
[Magnucka 2009] Magnucka, E.G.; Suzuki, Y.; Pietr, S.J.; Kozubek, A.; Zarnowski, R. Cycloate, an inhibitor of fatty acid elongase, modulates the metabolism of very-long-side-chain alkylresorcinols in rye seedlings (2009), Pest Manag. Sci., 65, 1065-1070.
[Teufel 2010] Teufel, R.; Mascaraque, V.; Ismail, W.; Voss, M.; Perera, J.; Eisenreich, W.; Haehnel, W.; Fuchs, G. Bacterial phenylalanine and phenylacetate catabolic pathway revealed (2010), Proc. Natl. Acad. Sci. USA, 107, 14390-14395.
[Forster-Fromme 2010] Forster-Fromme, K.; Jendrossek, D. Catabolism of citronellol and related acyclic terpenoids in pseudomonads (2010), Appl. Microbiol. Biotechnol., 87, 859-869.
[Fidaleo 2011] Fidaleo, M.; Arnauld, S.; Clemencet, M.C.; Chevillard, G.; Royer, M.C.; De Bruycker, M.; Wanders, R.J.; Athias, A.; Gresti, J.; Clouet, P.; Degrace, P.; Kersten, S.; Espeel, M.; Latruffe, N.; Nicolas-Frances, V.; Mandard, S. A role for the peroxisomal 3-ketoacyl-CoA thiolase B enzyme in the control of PPAR?-mediated upregulation of SREBP-2 target genes in the liver (2011), Biochimie, 93, 876-891.
[Pye 2010] Pye, V.E.; Christensen, C.E.; Dyer, J.H.; Arent, S.; Henriksen, A. Peroxisomal plant 3-ketoacyl-CoA thiolase structure and activity are regulated by a sensitive redox switch (2010), J. Biol. Chem., 285, 24078-24088.
[Jiang 2011] Jiang, T.; Zhang, X.F.; Wang, X.F.; Zhang, D.P. Arabidopsis 3-ketoacyl-CoA thiolase-2 (KAT2), an enzyme of fatty acid beta-oxidation, is involved in ABA signal transduction (2011), Plant Cell Physiol., 52, 528-538.
[Berdichevsky 2010] Berdichevsky, A.; Nedelcu, S.; Boulias, K.; Bishop, N.A.; Guarente, L.; Horvitz, H.R. 3-Ketoacyl thiolase delays aging of Caenorhabditis elegans and is required for lifespan extension mediated by sir-2.1 (2010), Proc. Natl. Acad. Sci. USA, 107, 18927-18932.
[Kiema 2014] Kiema, T.R.; Harijan, R.K.; Strozyk, M.; Fukao, T.; Alexson, S.E.; Wierenga, R.K. The crystal structure of human mitochondrial 3-ketoacyl-CoA thiolase (T1): insight into the reaction mechanism of its thiolase and thioesterase activities (2014), Acta Crystallogr. Sect. D, 70, 3212-3225.
[Choi 2019] Choi, S.; Pfleger, J.; Jeon, Y.; Yang, Z.; He, M.; Shin, H.; Sayed, D.; Astrof, S.; Abdellatif, M. Oxoglutarate dehydrogenase and acetyl-CoA acyltransferase 2 selectively associate with H2A.Z-occupied promoters and are required for histone modifications (2019), Biochim. Biophys. Acta, 1862, 194436 .
[Sah-Teli 2020] Sah-Teli, S.; Hynönen, M.; Sulu, R.; Dalwani, S.; Schmitz, W.; Wierenga, R.; Venkatesan, R. Insights into the stability and substrate specificity of the E. coli aerobic beta-oxidation trifunctional enzyme complex (2020), J. Struct. Biol., 210, 107494 .
[Chen 2020] Chen, Y.; Yan, Y.; Wu, T.T.; Zhang, G.L.; Yin, H.; Chen, W.; Wang, S.; Chang, F.; Gou, J.Y. Cloning of wheat keto-acyl thiolase 2B reveals a role of jasmonic acid in grain weight determination (2020), Nat. Commun., 11, 6266.